MNXR113977: 20-oxo-5-O-beta-mycaminosyltylactone,reduced ferredoxin:oxygen oxidoreductase (23-hydroxylating)

Reaction: 20-oxo-5-O-beta-D-mycaminosyltylonolide (MNXM146069) + 2 a reduced ferredoxin [iron-sulfur] cluster (MNXM169) + 2 H(+) (MNXM1) + O2 (MNXM735438) = 2 an oxidized ferredoxin [iron-sulfur] cluster (MNXM178) + 5-O-beta-D-mycaminosyltylonolide (MNXM739498) + H2O (WATER)
Mass and charge balanced.
Compounds:
- 20-oxo-5-O-beta-D-mycaminosyltylonolide (MNXM146069; chebi:76803), C31H52NO9, charge 1, SMILES CC[C@H]1OC(=O)C[C@@H](O)[C@H](C)[C@@H](O[C@@H]2O[C@H](C)[C@@H](O)[C@H]([NH+](C)C)[C@H]2O)[C@@H](CC=O)C[C@@H](C)C(=O)/C=C/C(C)=C/[C@@H]1C
- a reduced ferredoxin [iron-sulfur] cluster (MNXM169; metacycM:Reduced-ferredoxins), Fe2S2*8, charge 1, SMILES [*][*][Fe+2]1([*][*])[S-2][Fe+3]([*][*])([*][*])[S-2]1
- H(+) (MNXM1; mnx:PROTON), H, charge 1, SMILES [H+]
- O2 (MNXM735438; chebi:15379), O2, charge 0, SMILES O=O
- an oxidized ferredoxin [iron-sulfur] cluster (MNXM178; metacycM:Oxidized-ferredoxins), Fe2S2*8, charge 2, SMILES [*][*][Fe+3]1([*][*])[S-2][Fe+3]([*][*])([*][*])[S-2]1
- 5-O-beta-D-mycaminosyltylonolide (MNXM739498; chebi:76804), C31H52NO10, charge 1, SMILES CC[C@H]1OC(=O)C[C@@H](O)[C@H](C)[C@@H](O[C@@H]2O[C@H](C)[C@@H](O)[C@H]([NH+](C)C)[C@H]2O)[C@@H](CC=O)C[C@@H](C)C(=O)/C=C/C(C)=C/[C@@H]1CO
- H2O (WATER; mnx:WATER), H2O, charge 0, SMILES [H]O[H]
EC numbers: 1.14.15.34 (20-oxo-5-O-mycaminosyltylactone 23-monooxygenase)

The same reaction in each source database:
- KEGG R10656 (20-oxo-5-O-beta-mycaminosyltylactone,reduced ferredoxin:oxygen oxidoreductase (23-hydroxylating)): 20-Oxo-5-O-beta-mycaminosyltylactone + 2 Reduced ferredoxin + 2 H+ + Oxygen <=> 5-O-beta-D-Mycaminosyltylonolide + 2 Oxidized ferredoxin + H2O
- MetaCyc RXN-15060: 20-oxo-5-O-beta-mycaminosyltylactone + dioxygen + 2 a reduced ferredoxin [iron-sulfur] cluster + 2 H+ => 5-O-beta-mycaminosyltylonolide + H2O + 2 an oxidized ferredoxin [iron-sulfur] cluster
